# hsa-miR-1269b

Organism: Mus musculus
Source: miRTarBase
Content: experimentally tested microRNA to target interactions; genes are those of the organism named

Weak evidence from HITS-CLIP聽, PMID 24038734 (1):
- Map4 (microtubule-associated protein 4)
